Triolein I 125 (USAN)
KEGG drug D06243

Efficacy:
  Diagnostic aid (absorption test), Radioactive agent

Cross-references:
  PubChem: 47207901
